One subsystem of Model Exported from COBRA Toolbox (BioModels BIOMD0000001089), a genome-scale metabolic model of an unnamed organism: 901 reactions and 418 genes (part 5 of 5).

reaction | equation | compartment | EC | gene rule | PMID
rxn07885 | H2O + NAD + (S)-(-)-Citronellal ⇌ 2 H+ + NADH + Citronellate | cytosol | 1.2.1.- | peg3_1273 | -
ATP:nicotinamide-nucleotide adenylyltransferase | ATP + Nicotinate ribonucleotide ⇌ PPi + Deamido-NAD | cytosol | 2.7.7.1, 2.7.7.18 | peg3_1332 or peg3_1332 | -
deamido NAD ammonia ligase AMP forming | ATP + NH3 + Deamido-NAD → PPi + 2 H+ + NAD + AMP | cytosol | 6.3.1.5, 6.3.5.1 | peg3_362 | -
3-Mercaptolactate:NAD+ oxidoreductase | NAD + 3-Mercaptolactate ⇌ H+ + NADH + Mercaptopyruvate | cytosol | 1.1.1.27 | peg3_1151 | -
Maltose-ABC transport | H2O [cytosol] + ATP [cytosol] + Maltose [extracellular space] → H+ [cytosol] + ADP [cytosol] + Phosphate [cytosol] + Maltose [cytosol] | several | 3.6.3.18, 3.6.3.19, 3.A.1.1.- | peg3_1113 or peg3_1114 or unknown genes and peg3_1109) | -
ATP:4-amino-2-methyl-5-phosphomethylpyrimidine phosphotransferase | H+ + ATP + 4-Amino-5-phosphomethyl-2-methylpyrimidine ⇌ ADP + 4-Amino-2-methyl-5-diphosphomethylpyrimidine | cytosol | 2.7.4.7 | peg3_711 or peg3_1622 | -
2 methyl 4 amino 5 hydroxymethylpyrimidine diphosphate 4 methyl 5 2 phosphoethyl thiazole 2 methyl 4 aminopyridine 5 methenyltransferase | 4-Methyl-5--2-phosphoethyl-thiazole + 4-Amino-2-methyl-5-diphosphomethylpyrimidine ⇌ PPi + Thiamine phosphate | cytosol | 2.5.1.3 | peg3_710 | -
ATP:thiamin-phosphate phosphotransferase | H+ + ATP + Thiamine phosphate ⇌ ADP + TPP | cytosol | 2.7.4.16 | peg3_231 | -
ATP thiamine diphosphotransferase | ATP + Thiamin ⇌ H+ + AMP + TPP | cytosol | 2.7.6.2 | peg3_328 | -
rxn04132 | H2O + 5-Hydroxyisourate → H+ + CO2 + (R)-Allantoin | cytosol | - | unknown gene | -
D-Glucitol:NAD+ 2-oxidoreductase | NAD + Sorbitol ⇌ H+ + NADH + D-Fructose | cytosol | 1.1.1.124, 1.1.1.138, 1.1.1.14 | peg3_599 | -
ATP:D-fructose 6-phosphotransferase | ATP + D-Fructose → H+ + ADP + D-fructose-6-phosphate | cytosol | 2.7.1.1, 2.7.1.4 | peg3_1445 | -
sucrose phosphate alpha D glucosyltransferase | Phosphate + Sucrose ⇌ Glucose-1-phosphate + D-Fructose | cytosol | 2.4.1.7 | peg3_831 | -
dTTP:alpha-D-glucose-1-phosphate thymidylyltransferase | TTP + Glucose-1-phosphate ⇌ PPi + dTDPglucose | cytosol | 2.7.7.24 | peg3_1695 | -
dTDPglucose 4,6-hydro-lyase | dTDPglucose → H2O + dTDP-4-oxo-6-deoxy-D-glucose | cytosol | 4.2.1.46 | peg3_1693 | -
dTDP-4-dehydro-6-deoxy-D-glucose 3,5-epimerase | dTDP-4-oxo-6-deoxy-D-glucose ⇌ dTDP-4-oxo-L-rhamnose | cytosol | 5.1.3.13 | peg3_1694 | -
dTDP-6-deoxy-L-mannose:NADP+ 4-oxidoreductase | NADP + dTDP-rhamnose ⇌ H+ + dTDP-4-oxo-L-rhamnose + NADPH | cytosol | 1.1.1.133 | peg3_1692 or peg3_1692 | -
UTP:alpha-D-glucose-1-phosphate uridylyltransferase | UTP + Glucose-1-phosphate ⇌ PPi + UDP-glucose | cytosol | 2.7.7.9 | peg3_603 | -
palmitoyl-lipoteichoic acid synthesis (n=24), linked, glucose substituted | 24 UDP-glucose + Palmitoyllipoteichoic acid (n=24), linked, unsubstituted ⇌ 24 UDP + Palmitoyllipoteichoic acid (n=24), linked, glucose substituted | cytosol | 2.4.1.52 | peg3_1580 or peg3_1583 or peg3_1257 or peg3_1582 or peg3_1581 | -
UDP glucose NAD 6 oxidoreductase | H2O + UDP-glucose + 2 NAD ⇌ 3 H+ + 2 NADH + UDPglucuronate | cytosol | 1.1.1.22 | peg3_1696 | -
isopentadecanoyl-lipoteichoic acid synthesis (n=24), linked, glucose substituted | 24 UDP-glucose + Isopentadecanoyllipoteichoic acid (n=24), linked, unsubstituted ⇌ 24 UDP + Isopentadecanoyllipoteichoic acid (n=24), linked, glucose substituted | cytosol | 2.4.1.52 | peg3_1580 or peg3_1583 or peg3_1582 or peg3_1257 or peg3_1581 | -
myristoyl-lipoteichoic acid synthesis (n=24), linked, glucose substituted | 24 UDP-glucose + Myristoyllipoteichoic acid (n=24), linked, unsubstituted ⇌ 24 UDP + Myristoyllipoteichoic acid (n=24), linked, glucose substituted | cytosol | 2.4.1.52 | peg3_1581 or peg3_1582 or peg3_1257 or peg3_1580 or peg3_1583 | -
anteisopentadecanoyl-lipoteichoic acid synthesis (n=24), linked, glucose substituted | 24 UDP-glucose + Anteisopentadecanoyllipoteichoic acid (n=24), linked, unsubstituted ⇌ 24 UDP + Anteisopentadecanoyllipoteichoic acid (n=24), linked, glucose substituted | cytosol | 2.4.1.52 | peg3_1257 or peg3_1582 or peg3_1581 or peg3_1580 or peg3_1583 | -
isotetradecanoyl-lipoteichoic acid synthesis (n=24), linked, glucose substituted | 24 UDP-glucose + Isotetradecanoyllipoteichoic acid (n=24), linked, unsubstituted ⇌ 24 UDP + Isotetradecanoyllipoteichoic acid (n=24), linked, glucose substituted | cytosol | 2.4.1.52 | peg3_1583 or peg3_1580 or peg3_1582 or peg3_1257 or peg3_1581 | -
isohexadecanoyl-lipoteichoic acid synthesis (n=24), linked, glucose substituted | 24 UDP-glucose + Isohexadecanoyllipoteichoic acid (n=24), linked, unsubstituted ⇌ 24 UDP + Isohexadecanoyllipoteichoic acid (n=24), linked, glucose substituted | cytosol | 2.4.1.52 | peg3_1257 or peg3_1582 or peg3_1581 or peg3_1580 or peg3_1583 | -
isoheptadecanoyl-UDP-glucosyltransferase (diglucosyl) | UDP-glucose + Monoglucosyl-1,2 diisoheptadecanoylglycerol → UDP + Diglucosyl-1,2 diisoheptadecanoylglycerol | cytosol | - | unknown gene | -
isoheptadecanoyl-UDP-glucosyltransferase (monoglucosyl) | UDP-glucose + 1,2-Diisoheptadecanoyl-sn-glycerol → UDP + Monoglucosyl-1,2 diisoheptadecanoylglycerol | cytosol | - | unknown gene | -
anteisoheptadecanoyl-UDP-glucosyltransferase (diglucosyl) | UDP-glucose + Monoglucosyl-1,2 dianteisoheptadecanoylglycerol → UDP + Diglucosyl-1,2 dianteisoheptadecanoylglycerol | cytosol | - | unknown gene | -
stearoyl-UDP-glucosyltransferase (diglucosyl) | UDP-glucose + Monoglucosyl-1,2 distearoylglycerol → UDP + Diglucosyl-1,2 distearoylglycerol | cytosol | - | unknown gene | -
anteisoheptadecanoyl-UDP-glucosyltransferase (monoglucosyl) | UDP-glucose + 1,2-Dianteisoheptadecanoyl-sn-glycerol → UDP + Monoglucosyl-1,2 dianteisoheptadecanoylglycerol | cytosol | - | unknown gene | -
L-Lactate dehydrogenase (menaquinone) | Menaquinone 8 + L-Lactate → Pyruvate + Menaquinol 8 | cytosol | 1.1.2.3 | peg3_1151 | -
ATP:viomycin O-phosphotransferase | ATP + Viomycin ⇌ H+ + ADP + O-Phosphoviomycin | cytosol | 2.7.1.103 | peg3_918 | -
anteisopentadecanoyl-Diacylglycerol kinase | ATP + 1,2-Dianteisopentadecanoyl-sn-glycerol ⇌ ADP + 1,2-dianteisopentadecanoyl-sn-glycerol 3-phosphate | cytosol | 2.7.1.107 | peg3_918 | -
3R 3 Hydroxytetradecanoyl acyl carrier protein NADP oxidoreductase | NADP + HMA ⇌ NADPH + 3-oxotetradecanoyl-acp | cytosol | 1.1.1.100, 2.3.1.85, 2.3.1.86 | peg3_1422 | -
ATP GTP 3 diphosphotransferase | ATP + GTP ⇌ 2 H+ + AMP + Guanosine 5'-triphosphate,3'-diphosphate | cytosol | 2.7.6.5 | peg3_211 or peg3_1020 or peg3_1021 | -
rxn02883 | 2,4-Dihydroxyhept-2-enedioate → H2O + 2-Oxohept-3-enedioate | cytosol | 4.2.1.- | peg3_1611 | -
D-lactate dehydrogenase | Ubiquinone-8 + D-Lactate → Ubiquinol-8 + Pyruvate | cytosol | 1.1.-.-, 1.1.2.4, 1.1.5.- | peg3_1089 or peg3_1188 or peg3_1340 | -
L-ribulose-5-phosphate 3-epimerase | L-ribulose-5-phosphate ⇌ L-Xylulose 5-phosphate | cytosol | 5.-.-.-, 5.1.3.1, 5.1.3.22 | peg3_65 | -
Glycine betaine transport via ABC system | H2O [cytosol] + ATP [cytosol] + BET [extracellular space] → H+ [cytosol] + ADP [cytosol] + Phosphate [cytosol] + BET [cytosol] | several | 3.A.1.12.- | (peg3_846 and peg3_847 and peg3_846) or peg3_847 | -
dihydronicotinamide adenine dinucleotide coenzyme Q reductase | H+ + NADH + Ubiquinone-8 → NAD + Ubiquinol-8 | cytosol | 1.6.5.2, 1.6.5.3, 1.6.5.9 | peg3_269 | -
O-Phospho-4-hydroxy-L-threonine phospho-lyase (adding water) | H2O + 4-(Phosphonooxy)-threonine → Phosphate + 4-Hydroxy-L-threonine | cytosol | 4.2.3.1 | peg3_910 | -
Deoxyribokinase | H+ + ADP + deoxyribose-5-phosphate ⇌ ATP + Thyminose | cytosol | 2.7.1.15 | peg3_901 or peg3_1007 | -
ATP phosphohydrolase ferric ion transporting | H2O [cytosol] + ATP [cytosol] + fe3 [extracellular space] → H+ [cytosol] + ADP [cytosol] + Phosphate [cytosol] + fe3 [cytosol] | several | 3.6.3.30, 7.2.2.e | unknown gene | -
Proton sodium antiport | H+ [cytosol] + Na+ [extracellular space] ⇌ H+ [extracellular space] + Na_c [cytosol] | several | - | peg3_657 or peg3_410 or (unknown gene and (peg3_410 or peg3_657)) | -
ATP:protein-L-histidine N(pi)-phosphotransferase | ATP + Protein histidine ⇌ H+ + ADP + Protein N-pros-phosphohistidine | cytosol | 2.7.13.1 | peg3_730 or peg3_32 | -
manganese transport in via proton symport | H+ [extracellular space] + Mn2+ [extracellular space] → H+ [cytosol] + Mn2+ [cytosol] | several | 2.A.55.-.- | peg3_865 | -
cobalt transport in/out via permease (no H+) | Co2+ [cytosol] ⇌ Co2+ [extracellular space] | several | - | peg3_1160 or peg3_1715 or peg3_1607 | -
violaxanthin-neoxanthin isomerase (epoxide-opening) | Violaxanthin ⇌ Neoxanthin | cytosol | 5.3.99.9 | peg3_1225 or peg3_440 | -
arsenobetaine transport in via ABC system | H2O [cytosol] + ATP [cytosol] + ARSENOBETAINE [extracellular space] → H+ [cytosol] + ADP [cytosol] + Phosphate [cytosol] + ARSENOBETAINE [cytosol] | several | - | peg3_846 and peg3_847 and peg3_846 | -
(Z)-phenylacetaldehyde-oxime hydro-lyase | (Z)-Phenylacetaldehyde oxime ⇌ H2O + Benzyl cyanide | cytosol | 4.99.1.7 | peg3_1274 or peg3_795 or peg3_794 or peg3_1399 or peg3_793 | -
L-methionine S-oxide transport via ABC system | H2O [cytosol] + ATP [cytosol] + L-Methionine S-oxide [extracellular space] → H+ [cytosol] + ADP [cytosol] + Phosphate [cytosol] + L-Methionine S-oxide [cytosol] | several | - | (peg3_785 or peg3_786 or peg3_1302) and peg3_789 and unknown gene | -
chlorideion transport out via diffusion | Cl- [cytosol] ⇌ Cl- [extracellular space] | several | - | peg3_894 | -
Mercury (Hg+2) ABC transporter | H2O [cytosol] + ATP [cytosol] + Hg2+ [cytosol] → H+ [cytosol] + ADP [cytosol] + Phosphate [cytosol] + Hg2+ [extracellular space] | several | - | peg3_1718 or peg3_1126 | -
oligopeptide transporting ATPase | H2O [cytosol] + ATP [cytosol] + Ala-Leu [extracellular space] → H+ [cytosol] + ADP [cytosol] + Phosphate [cytosol] + Ala-Leu [cytosol] | several | 3.6.3.23, 3.A.1.5.- | peg3_1260 or peg3_1262 or peg3_1261 or peg3_1194 or peg3_1197 or peg3_861 or peg3_1196 or peg3_1195 or peg3_1385 | -
ATP pyridoxine 5 phosphotransferase | ATP + Pyridoxol ⇌ H+ + ADP + Pyridoxine phosphate | cytosol | 2.7.1.-, 2.7.1.35 | peg3_912 | -
(S)-Malate:NADP+ oxidoreductase(oxaloacetate-decarboxylating) | NADP + L-Malate → CO2 + NADPH + Pyruvate | cytosol | 1.1.1.40 | peg3_5 | -
ATP:pyridoxal 5'-phosphotransferase | ATP + PM_c ⇌ H+ + ADP + Pyridoxamine phosphate | cytosol | 2.7.1.35 | peg3_912 | -
Deoxycytidine aminohydrolase | H+ + H2O + Deoxycytidine → NH3 + Deoxyuridine | cytosol | 3.5.4.14, 3.5.4.5 | peg3_771 or peg3_755 | -
salicylaldehyde:NAD+ oxidoreductase | H2O + NAD + Salicylaldehyde ⇌ 2 H+ + NADH + SALC | cytosol | 1.2.1.-, 1.2.1.65 | peg3_1273 | -
oligopeptide transporting ATPase | H2O [cytosol] + ATP [cytosol] + gly-asp-L [extracellular space] → H+ [cytosol] + ADP [cytosol] + Phosphate [cytosol] + gly-asp-L [cytosol] | several | 3.6.3.23 | peg3_1260 or peg3_1262 or peg3_1261 or peg3_1196 or peg3_861 or peg3_1385 or peg3_1195 or peg3_1194 or peg3_1197 | -
Trichloroethanol:NAD+ oxidoreductase | H+ + NADH + Chloral hydrate ⇌ H2O + NAD + Trichloroethanol | cytosol | 1.1.1.1 | peg3_1252 or peg3_1625 | -
Acyl-CoA:retinol O-acyltransferase | Retinol + Acyl-CoA ⇌ H+ + CoA + Retinyl ester | cytosol | 2.3.1.76 | peg3_285 | -
rxn07493 | H+ + Phosphate + GDP-L-galactose ⇌ GDP + L-Galactose 1-phosphate | cytosol | 2.7.7.-, 2.7.7.69 | peg3_942 | -
[Protein]-L-serine epimerase | Protein serine ⇌ [Protein]-D-serine | cytosol | 5.1.1.16 | peg3_593 | -
CMP N acetylneuraminate alpha N acetylneuraminyl 2 3 beta D galactoside alpha 2 8 N acetylneuraminyltransferase | CMP-N-acetylneuraminate + GM3 ⇌ H+ + CMP + GD3 | cytosol | 2.4.99.8 | peg3_446 | -
hydroxycinnamoyl CoA anthocyanidin 3 5 diglucoside 5 O glucoside 6 O hydroxycinnamoyltransferase | 4-Coumaroyl-CoA + Delphin ⇌ CoA + Delphinidin 3-O-beta-D-glucoside 5-O-(6-coumaroyl-beta-D-glucoside) | cytosol | 2.3.1.153 | peg3_451 | -
Retinol:NAD+ oxidoreductase | NAD + Retinol ⇌ H+ + NADH + Retinal | cytosol | 1.1.1.1, 1.1.1.105 | peg3_1252 or peg3_1625 | -
CMP N acetylneuraminate alpha N acetylneuraminyl 2 3 beta D galactoside alpha 2 8 N acetylneuraminyltransferase | CMP-N-acetylneuraminate + alpha-N-Acetylneuraminyl-2,3-beta-D-galactosyl-R ⇌ H+ + CMP + alpha-N-Acetylneuraminyl-2,8-alpha-N-acetylneuraminyl-2,3-beta-D- galactosyl-R | cytosol | 2.4.99.8 | peg3_446 | -
1 hydroxymethylnaphthalene NAD oxidoreductase | NAD + 1-Naphthalenemethanol ⇌ H+ + NADH + 1-Naphthaldehyde | cytosol | 1.1.1.1 | peg3_1625 or peg3_1252 | -
rxn04727 | H2O + NAD + 1-Naphthaldehyde ⇌ 2 H+ + NADH + 1-Naphthoic acid | cytosol | 1.2.1.- | peg3_1273 | -
4-aminobutanal:NAD+ 1-oxidoreductase | H2O + NAD + 4-Aminobutanal → 2 H+ + NADH + GABA | cytosol | 1.2.1.-, 1.2.1.19, 1.2.1.3 | peg3_1273 | -
2-phenyl-1,3-propanediol monocarbamate:NAD+ oxidoreductase | NAD + 2-Phenyl-1,3-propanediol monocarbamate ⇌ H+ + NADH + 3-Carbamoyl-2-phenylpropionaldehyde | cytosol | 1.1.1.1 | peg3_1625 or peg3_1252 | -
Crotono-betaine ABC transport | H2O [cytosol] + ATP [cytosol] + crotonobetaine [extracellular space] → H+ [cytosol] + ADP [cytosol] + Phosphate [cytosol] + crotonobetaine [cytosol] | several | - | peg3_846 and peg3_847 and peg3_846 | -
Dipeptide transport via ABC system (gly-pro-L) | H2O [cytosol] + ATP [cytosol] + gly-pro-L [extracellular space] → H+ [cytosol] + ADP [cytosol] + Phosphate [cytosol] + gly-pro-L [cytosol] | several | 3.A.1.5.- | peg3_1260 or peg3_1262 or peg3_1261 or peg3_861 or peg3_1196 or peg3_1195 or peg3_1385 or peg3_1194 or peg3_1197 | -
methionyl aminopeptidase | H2O + gly-pro-L → Glycine + L-Proline | cytosol | - | peg3_256 or peg3_78 | -
ATP:NAD+ 2'-phosphotransferase | ATP + NAD ⇌ H+ + ADP + NADP | cytosol | 2.7.1.23 | peg3_1019 | -
Lysolecithin 2,3-acylmutase | 3-Lysolecithin ⇌ 2-Lysolecithin | cytosol | 5.4.1.1 | peg3_406 | -
rxn05126 | H2O + NAD + gamma-glutamyl-gamma-butyraldehyde → 2 H+ + NADH + gamma-Glutamyl-GABA | cytosol | 1.2.1.- | peg3_1273 | -
rxn04658 | H+ + NADPH + N2-Acetyl-L-aminoadipyl-delta-phosphate → Phosphate + NADP + N2-Acetyl-L-aminoadipate semialdehyde | cytosol | 1.2.1.- | peg3_1273 | -
a-galactosidase (stachyose) | H2O + Stachyose → Galactose + Melitose | cytosol | 3.2.1.22 | peg3_748 | -
Raffinose galactohydrolase | H2O + Melitose → Galactose + Sucrose | cytosol | 3.2.1.22 | peg3_748 | -
2 formylbenzoate NAD oxidoreductase | H2O + NAD + o-Formylbenzoic acid ⇌ 2 H+ + NADH + Phthalate | cytosol | 1.2.1.78 | peg3_1273 | -
ATP:4-methyl-5-(2-hydroxyethyl)-thiazole 2-phosphotransferase | ATP + 4-Methyl-5--2-hydroxyethyl-thiazole ⇌ H+ + ADP + 4-Methyl-5--2-phosphoethyl-thiazole | cytosol | 2.7.1.50 | peg3_712 | -
S dihydroorotate fumarate oxidoreductase | O2 + S-Dihydroorotate → Orotate + H2O2 | cytosol | 1.3.3.1, 1.3.98.1 | peg3_31 | -
Cytidine aminohydrolase | H+ + H2O + Cytidine → NH3 + Uridine | cytosol | 3.5.4.5 | peg3_771 or peg3_755 | -
ATP:adenosine 5'-phosphotransferase | ATP + Adenosine ⇌ H+ + ADP + AMP | cytosol | 2.7.1.20, 2.7.1.74 | peg3_676 | -
5,6-Dihydrothymine:NAD+ oxidoreductase | NAD + Dihydrothymine ⇌ H+ + NADH + Thymine | cytosol | 1.3.1.1 | peg3_506 | -
rxn04744 | H2O + NAD + 4-Hydroxymethylsalicylaldehyde ⇌ 2 H+ + NADH + 4-Hydroxymethylsalicylate | cytosol | 1.2.1.- | peg3_1273 | -
maltohexaose transport via ABC system | H2O [cytosol] + ATP [cytosol] + Maltohexaose [extracellular space] → H+ [cytosol] + ADP [cytosol] + Phosphate [cytosol] + Maltohexaose [cytosol] | several | - | peg3_1109 | -
biuret amidohydrolase | H2O + Biuret ⇌ NH3 + Allophanate | cytosol | 3.5.1.84 | peg3_188 | -
Precorrin 8X 11,12-methylmutase | 3 H+ + Precorrin 8 ⇌ Hydrogenobyrinate | cytosol | 5.4.1.2, 5.4.99.61 | peg3_596 | -
Gly-Leu ABC transporters | H2O [cytosol] + ATP [cytosol] + Gly-Leu [extracellular space] → H+ [cytosol] + ADP [cytosol] + Phosphate [cytosol] + Gly-Leu [cytosol] | several | 3.A.1.5.- | peg3_1260 or peg3_1262 or peg3_1261 or peg3_1197 or peg3_1194 or peg3_1195 or peg3_1385 or peg3_861 or peg3_1196 | -
diacylglycerol kinase (n-C12:0) | ATP + 1,2-Diacyl-sn-glycerol didodecanoyl ⇌ ADP + 1,2-didodecanoyl-sn-glycerol 3-phosphate | cytosol | 2.7.1.107 | peg3_918 | -
nonpolar amino acid transporting ATPase | H2O [cytosol] + ATP [cytosol] + L-Isoleucine [extracellular space] → H+ [cytosol] + ADP [cytosol] + Phosphate [cytosol] + L-Isoleucine [cytosol] | several | 3.6.3.22 | peg3_713 or peg3_716 or peg3_717 or peg3_715 or peg3_714 or peg3_718 | -
2 3 Dihydroxy 3 methylbutanoate NADP oxidoreductase isomerizing | NADP + 2,3-Dihydroxy-isovalerate ⇌ H+ + NADPH + 2-Oxo-3-hydroxyisovalerate | cytosol | 1.1.1.86 | peg3_1079 or peg3_1079 | -
Biotin ABC transporter | H2O [cytosol] + ATP [cytosol] + BIOT [extracellular space] → H+ [cytosol] + ADP [cytosol] + Phosphate [cytosol] + BIOT [cytosol] | several | - | peg3_1434 | -
potassium transport out via proton antiport | H+ [extracellular space] + K+ [cytosol] ⇌ H+ [cytosol] + K+ [extracellular space] | several | 2.A.37.-.- | peg3_1145 or peg3_1144 | -
AMID5 | H2O + Acrylamide → NH3 + Acrylate | cytosol | 3.5.1.4 | peg3_1574 | -
5'-deoxy-5-fluorocytidine aminohydrolase | H+ + H2O + 5'-Deoxy-5-fluorocytidine ⇌ NH3 + Doxifluridine | cytosol | 3.5.4.5 | peg3_755 | -
O2 transport via diffusion | O2 [extracellular space] ⇌ O2 [cytosol] | several | - | unknown gene | -
Succinyl-CoA:L-homoserine O-succinyltransferase | L-Homoserine + Succinyl-CoA → CoA + O-Succinyl-L-homoserine | cytosol | 2.3.1.46 | peg3_1393 | -
violaxanthin neoxanthin isomerase epoxide opening | 9'-cis-Neoxanthin ⇌ 9-cis-Violaxanthin | cytosol | 5.3.99.9 | peg3_1225 or peg3_440 | -
Dipeptide transport via ABC system (gly-glu) | H2O [cytosol] + ATP [cytosol] + gly-glu-L [extracellular space] → H+ [cytosol] + ADP [cytosol] + Phosphate [cytosol] + gly-glu-L [cytosol] | several | - | peg3_1260 or peg3_1262 or peg3_1261 or peg3_1194 or peg3_1197 or peg3_861 or peg3_1196 or peg3_1195 or peg3_1385 | -
L-valine transport in via proton symport | H+ [extracellular space] + L-Valine [extracellular space] ⇌ H+ [cytosol] + L-Valine [cytosol] | several | - | peg3_260 | -
adenylate kinase (Inorganic triphosphate) | AMP + Triphosphate ⇌ PPi + ADP | cytosol | - | peg3_1526 | -
hydroxycinnamoyl CoA anthocyanidin 3 5 diglucoside 5 O glucoside 6 O hydroxycinnamoyltransferase | 4-Coumaroyl-CoA + Cyanin ⇌ CoA + Cyanidin 3-O-beta-D-glucoside 5-O-(6-coumaroyl-beta-D-glucoside) | cytosol | 2.3.1.153 | peg3_451 | -
rxn04133 | H2O + 5-Hydroxyisourate → H+ + CO2 + Allantoin | cytosol | - | unknown gene | -
oligopeptide transporting ATPase | H2O [cytosol] + ATP [cytosol] + Ala-Gln [extracellular space] → H+ [cytosol] + ADP [cytosol] + Phosphate [cytosol] + Ala-Gln [cytosol] | several | 3.6.3.23, 3.A.1.5.- | peg3_1260 or peg3_1262 or peg3_1261 or peg3_1195 or peg3_1385 or peg3_861 or peg3_1196 or peg3_1197 or peg3_1194 | -
ATP phosphohydrolase polar amino acid importing | H2O [cytosol] + ATP [cytosol] + L-Glutamine [extracellular space] → H+ [cytosol] + ADP [cytosol] + Phosphate [cytosol] + L-Glutamine [cytosol] | several | 3.6.3.21, 7.4.2.1 | (peg3_775 or peg3_774 or peg3_1265 or peg3_1264) and unknown gene and (peg3_774 or peg3_1266 or peg3_775) | -
L-Asparagine amidohydrolase | H2O + L-Asparagine → L-Aspartate + NH3 | cytosol | 3.5.1.1, 3.5.1.38 | peg3_915 | -
Dipeptide transport via ABC system (met-ala) | H2O [cytosol] + ATP [cytosol] + met-L-ala-L [extracellular space] → H+ [cytosol] + ADP [cytosol] + Phosphate [cytosol] + met-L-ala-L [cytosol] | several | 3.A.1.5.- | peg3_1260 or peg3_1262 or peg3_1261 or peg3_1196 or peg3_861 or peg3_1385 or peg3_1195 or peg3_1194 or peg3_1197 | -
nonpolar amino acid transporting ATPase | H2O [cytosol] + ATP [cytosol] + L-Valine [extracellular space] → H+ [cytosol] + ADP [cytosol] + Phosphate [cytosol] + L-Valine [cytosol] | several | 3.6.3.22 | peg3_713 or peg3_716 or peg3_717 or peg3_714 or peg3_715 or peg3_718 | -
Dipeptide transport via ABC system (gly-asn) | H2O [cytosol] + ATP [cytosol] + gly-asn-L [extracellular space] → H+ [cytosol] + ADP [cytosol] + Phosphate [cytosol] + gly-asn-L [cytosol] | several | 3.A.1.5.- | peg3_1260 or peg3_1262 or peg3_1261 or peg3_1194 or peg3_1197 or peg3_861 or peg3_1196 or peg3_1195 or peg3_1385 | -
Acetamide amidohydrolase | H2O + Acetamide → NH3 + Acetate | cytosol | 3.5.1.4 | peg3_1574 | -
Indole-3-acetamide amidohydrolase | H2O + Indole-3-acetamide → NH3 + Indoleacetate | cytosol | 3.5.1.4 | peg3_1574 | -
3,4-Dihydroxyphenylethyleneglycol:NAD+ oxidoreductase | NAD + 3,4-Dihydroxyphenylethyleneglycol ⇌ H+ + NADH + 3,4-Dihydroxymandelaldehyde | cytosol | 1.1.1.1 | peg3_1252 or peg3_1625 | -
oligopeptide transporting ATPase | H2O [cytosol] + ATP [cytosol] + Ala-His [extracellular space] → H+ [cytosol] + ADP [cytosol] + Phosphate [cytosol] + Ala-His [cytosol] | several | 3.6.3.23, 3.A.1.5.- | peg3_1260 or peg3_1262 or peg3_1261 or peg3_1194 or peg3_1197 or peg3_861 or peg3_1196 or peg3_1195 or peg3_1385 | -
ATP:Sedoheptulose 7-phosphate 1-phosphotransferase | ATP + Sedoheptulose7-phosphate ⇌ H+ + ADP + Sedoheptulose 1,7-bisphosphate | cytosol | 2.7.1.11 | peg3_585 or peg3_1443 | -
isotetradecanoyl-Diacylglycerol kinase | ATP + 1,2-Diisotetradecanoyl-sn-glycerol ⇌ ADP + 1,2-diisotetradecanoyl-sn-glycerol 3-phosphate | cytosol | 2.7.1.107 | peg3_918 | -
protoheme ferro lyase protoporphyrin forming | Fe2+ + Protoporphyrin ⇌ 2 H+ + Heme_c | cytosol | 4.99.1.1 | peg3_803 | -
thiamine transport via ABC system | H2O [cytosol] + ATP [cytosol] + Thiamin [extracellular space] → H+ [cytosol] + ADP [cytosol] + Phosphate [cytosol] + Thiamin [cytosol] | several | 7.6.2.p | (peg3_931 or peg3_365) and (peg3_930 or peg3_366) and unknown gene | -
S-Alkyl-L-cysteine S-oxide alkyl-sulfenate-lyase | S-Alkyl-L-cysteine S-oxide ⇌ Dehydroalanine + Alkyl sulfenate | cytosol | 4.4.1.4 | peg3_19 or peg3_1391 | -
diacylglycerol kinase (n-C14:0) | ATP + 1,2-Diacyl-sn-glycerol ditetradecanoyl ⇌ ADP + 1,2-ditetradecanoyl-sn-glycerol 3-phosphate | cytosol | 2.7.1.107 | peg3_918 | -
4-oxalocrotonate tautomerase | 2-Hydroxymuconate → 4-Oxalocrotonate | cytosol | 5.3.2.-, 5.3.2.6 | peg3_1054 | -
CO2 transporter via diffusion | CO2 [extracellular space] ⇌ CO2 [cytosol] | several | - | unknown gene | -
ATP UDP phosphotransferase | UDP + ATP ⇌ ADP + UTP | cytosol | 2.7.4.6 | peg3_412 | -
D-Glucose-ABC transport | H2O [cytosol] + ATP [cytosol] + D-Glucose [extracellular space] → H+ [cytosol] + ADP [cytosol] + Phosphate [cytosol] + D-Glucose [cytosol] | several | 7.5.2.- | peg3_1113 or peg3_1114 | -
diacylglycerol kinase (n-C16:1) | ATP + 1,2-Diacyl-sn-glycerol dihexadec-9-enoyl ⇌ ADP + 1,2-dihexadec-9-enoyl-sn-glycerol 3-phosphate | cytosol | 2.7.1.107 | peg3_918 | -
rxn03838 | H2O + Manninotriose → Galactose + Melibiose | cytosol | 3.2.1.22 | peg3_748 | -
Menaquinone transport | Menaquinone 7 [extracellular space] → Menaquinone 7 [cytosol] | several | - | unknown gene | -
calcium transport in/out via proton antiporter | H+ [cytosol] + Ca2+ [extracellular space] → H+ [extracellular space] + Ca2+ [cytosol] | several | 2.A.19.-.- | unknown gene | -
Adenosyl cobinamide kinase | ATP + Adenosyl cobinamide → H+ + ADP + Adenosyl cobinamide phosphate | cytosol | 2.7.1.156 | unknown gene | -
Adenosyl cobinamide phosphate guanyltransferase | GTP + Adenosyl cobinamide phosphate → PPi + H+ + Adenosylcobinamide-GDP | cytosol | 2.7.7.62 | unknown gene | -
Adenosylcobalamin 5'-phosphate synthase | Adenosylcobinamide-GDP + alpha-Ribazole → H+ + GMP + Calomide | cytosol | 2.7.8.26 | unknown gene | -
sulfate transport in via proton symport | H+ [extracellular space] + Sulfate [extracellular space] → H+ [cytosol] + Sulfate [cytosol] | several | 2.A.53.-.- | unknown gene | -
Pantothenate sodium symporter | Na+ [extracellular space] + PAN [extracellular space] → PAN [cytosol] + Na_c [cytosol] | several | - | unknown gene | -
ATP:pantothenate 4'-phosphotransferase | ATP + PAN ⇌ H+ + ADP + 4-phosphopantothenate | cytosol | 2.7.1.33 | peg3_1229 or peg3_1229 | -
Octadecanoate transport via proton symport | H+ [extracellular space] + ocdca [extracellular space] → H+ [cytosol] + ocdca [cytosol] | several | - | unknown gene | -
Phospholipase A1 (phosphatidylglycerol, n-C18:0) (periplasm) | H+ + ocdca + 2-Acyl-sn-glycero-3-phosphoglycerol octadecanoyl → H2O + Phosphatidylglycerol dioctadecanoyl | cytosol | 3.1.1.32 | unknown gene | -
Lysophospholipase L2 (2-acylglycerophosphoglycerol, n-C18:0) | H+ + Glycerophosphoglycerol + ocdca → H2O + 2-Acyl-sn-glycero-3-phosphoglycerol octadecanoyl | cytosol | 3.1.1.5 | unknown gene | -
Lysophospholipase L2 (2-acylglycerophosphoethanolamine, n-C18:0) | H+ + Glycerophosphoethanolamine + ocdca → H2O + 2-Acyl-sn-glycero-3-phosphoethanolamine (n-C18:0) | cytosol | 3.1.1.5 | unknown gene | -
Phospholipase A1 (phosphatidylethanolamine, n-C18:0) (periplasm) | H+ + ocdca + 2-Acyl-sn-glycero-3-phosphoethanolamine (n-C18:0) → H2O + phosphatidylethanolamine dioctadecanoyl | cytosol | 3.1.1.32 | unknown gene | -
13-methyl-trans-tetra-dec-2-enoyl-ACP:NADP+ oxidoreductase (A-specific) | H+ + NADPH + 13-methyl-trans-tetra-dec-2-enoyl-ACP → NADP + 13-methyl-tetra-decanoyl-ACP | cytosol | 1.3.1.0 | unknown gene | -
(S)-2,3-Epoxysqualene mutase (cyclizing, lanosterol-forming) | Lanosterol → Squalene 2,3-oxide | cytosol | 5.4.99.7 | unknown gene | -
Squalene epoxidase, endoplasmic reticular (NAD) | H2O + NAD + Squalene 2,3-oxide → H+ + NADH + O2 + Supraene | cytosol | - | unknown gene | -
Squalene synthase | 2 PPi + H+ + NADP + Supraene → NADPH + 2 Farnesyldiphosphate | cytosol | 2.5.1.21 | unknown gene | -
alpha-ribazole 5-phosphate phosphatase | H2O + alpha-Ribazole 5'-phosphate → Phosphate + alpha-Ribazole | cytosol | 3.1.3.73 | unknown gene | -
Protoporphyrinogen-IX:oxygen oxidoreductase | 6 H2O + 2 Protoporphyrin → 3 O2 + 2 ProtoporphyrinogenIX | cytosol | 1.3.3.4 | unknown gene | -
Coproporphyrinogen:oxygen oxidoreductase(decarboxylating) | 2 H2O + 2 CO2 + ProtoporphyrinogenIX → 2 H+ + O2 + CoproporphyrinogenIII | cytosol | 1.3.3.3 | unknown gene | -
Uroporphyrinogen-III carboxy-lyase | 4 CO2 + CoproporphyrinogenIII → 4 H+ + UroporphyrinogenIII | cytosol | 4.1.1.37 | unknown gene | -
Heme transport via ABC system | H2O [cytosol] + ATP [cytosol] + Heme [extracellular space] → H+ [cytosol] + ADP [cytosol] + Phosphate [cytosol] + Heme_c [cytosol] | several | - | unknown gene | -
folate transport via proton simport | H+ [extracellular space] + Folate [extracellular space] → H+ [cytosol] + Folate [cytosol] | several | - | unknown gene | -
spermidine transport via ABC system | H2O [cytosol] + ATP [cytosol] + Spermidine [extracellular space] → H+ [cytosol] + ADP [cytosol] + Phosphate [cytosol] + Spermidine [cytosol] | several | 3.6.3.31 | unknown gene | -
Copper transport via ABC system | H2O [cytosol] + ATP [cytosol] + Cu2+ [extracellular space] → H+ [cytosol] + ADP [cytosol] + Phosphate [cytosol] + Cu2+ [cytosol] | several | - | peg3_1718 or peg3_1126 | -
Copper transporting ATPase | H2O [cytosol] + ATP [cytosol] + Cu2+ [cytosol] → H+ [cytosol] + ADP [cytosol] + Phosphate [cytosol] + Cu2+ [extracellular space] | several | 3.6.3.-, 3.6.3.4, 3.A.3.-.- | peg3_1718 or peg3_1126 | -
zinc transport via ABC system | H2O [cytosol] + ATP [cytosol] + Zn2+ [extracellular space] → H+ [cytosol] + ADP [cytosol] + Phosphate [cytosol] + Zn2+ [cytosol] | several | 3.A.1.15.-, 7.2.2.s | (peg3_889 or peg3_454) and unknown genes | -
ZN2t4 | H+ [extracellular space] + Zn2+ [cytosol] + K+ [extracellular space] ⇌ H+ [cytosol] + Zn2+ [extracellular space] + K+ [cytosol] | several | - | peg3_866 | -
Mg2 importing ATPase | H2O [cytosol] + ATP [cytosol] + Mg [extracellular space] → H+ [cytosol] + ADP [cytosol] + Phosphate [cytosol] + Mg [cytosol] | several | 3.6.3.2, 7.2.2.m | unknown gene | -
magnesium transport in/out via permease (no H+) | Mg [cytosol] ⇌ Mg [extracellular space] | several | 1.A.35.-.- | peg3_1607 or peg3_1160 or peg3_1715 | -
Boundary reactions, extracellular space, both ways: H+; L-methionine R-oxide; Pb; L-alanylglycine; ala-L-Thr-L; ala-L-glu-L; Cd2+; D-Fructose; H2O; Cu2+; L-Leucine; Cys-Gly; GLCN; Fe2+; Maltose; Nicotinamide ribonucleotide; Glycerol; Gly-Met; Phosphate; L-Methionine; Zn2+; L-Isoleucine; Dulcose; Gly-Phe; Xylose; D-Methionine; N-Acetyl-D-glucosamine; Butyro-betaine; Gly-Cys; Ursin; Gly-Gln; Riboflavin; L-Arabinose; Amylotriose; Mg; D-Mannose; L-Lysine; BET; K+; Formate; Gly-Tyr; fe3; Na+; Mn2+; Co2+; L-Methionine S-oxide; Cl-; Hg2+; Ala-Leu; gly-asp-L; D-Glucose; TRHL; HYXN; crotonobetaine; gly-pro-L; Maltohexaose; Gly-Leu; BIOT; O2; gly-glu-L; L-Valine; Uracil; L-Glutamine; met-L-ala-L; gly-asn-L; Ala-His; Thiamin; CO2; Menaquinone 7; Lanosterol; Ca2+; Sulfate; Palmitate; PAN; ocdca; Heme; Folate; Spermidine.
Boundary reactions, cytosol, both ways: 4-5-dihydroxy-2-3-pentanedione.

Subsystem: Cytosol 0